NADPH-dependent diflavin oxidoreductase 1 (TAH18, YPR048W, UniProt Q12181); also called NADPH-dependent FMN and FAD-containing oxidoreductase

Organism: Saccharomyces cerevisiae S288C
EC: 1.18.1.-
General function: small molecule metabolic process
Specific function: Component of the cytosolic iron-sulfur (Fe-S) protein assembly (CIA) machinery. Required for the maturation of extramitochondrial Fe-S proteins. Part of an electron transfer chain functioning in an early step of cytosolic Fe-S biogenesis. Transfers electrons from NADPH to the Fe-S cluster of DRE2. Positively controls H(2)O(2)-induced cell death.

Pathways
Sulfur metabolism (PW002483); Sulfur metabolism (ec00920)

Reactions
Sulfite + NADPH + hydron => water + NADP + Hydrogen sulfide

Metabolites
Sulfite; NADPH; NADP; Hydrogen sulfide; hydron; water

Gene Ontology
Function: flavin adenine dinucleotide binding; NADP binding; NADPH-hemoprotein reductase activity; oxidoreductase activity, acting on NAD(P)H; iron-sulfur cluster assembly; nitric oxide biosynthetic process; oxidation-reduction process; small molecule metabolic process; cytosol; mitochondrion; FMN binding